A KEGG ortholog group

[Functional classification]
* KEGG Orthology (KO) > Brite Hierarchies > Protein families: signaling and cellular processes > Transporters
* Transporters > ABC transporters, eukaryotic type > Other subfamilies > Other ABC transporters

The ortholog described above: ABC transport system ATP-binding/permease protein
KEGG ortholog K15738
Symbol: uup

[Genes in model organisms]
* Escherichia coli K-12 MG1655: uup
* Bacillus subtilis subsp. subtilis 168: yfmR
* Pseudomonas aeruginosa PAO1: PA3019
* Synechocystis sp. PCC 6803: sll0912

[Cross-references]
* COG: COG0488
* TC: 3.A.1.120.6

[References]
* Reddy M and Gowrishankar J. Identification and characterization of ssb and uup mutants with increased frequency of precise excision of transposon Tn10 derivatives: nucleotide sequence of uup in Escherichia coli. J Bacteriol 179:2892-9 (1997) PMID:9139905
* Murat D et al. Deletion of the Escherichia coli uup gene encoding a protein of the ATP binding cassette superfamily affects bacterial competitiveness. Res Microbiol 159:671-7 (2008) doi:10.1016/j.resmic.2008.09.004
